A KEGG ortholog group

## Reactions catalysed
  CTP + 3-Deoxy-D-glycero-D-galacto-non-2-ulopyranosonate <=> Diphosphate + CMP-3-deoxy-D-glycero-D-galacto-non-2-ulopyranosonate (R11441)

## Pathways
  O-Antigen nucleotide sugar biosynthesis (map00541)
  Metabolic pathways (map01100)
  Biosynthesis of nucleotide sugars (map01250)

## Modules
  CMP-KDN biosynthesis, Man-6P => CMP-KDN (M00954)

## Functional classification
  Enzymes > 2. Transferases > 2.7  Transferring phosphorus-containing groups > 2.7.7  Nucleotidyltransferases > 2.7.7.92  3-deoxy-D-glycero-D-galacto-nonulopyranosonate cytidylyltransferase

This ortholog is 3-deoxy-D-glycero-D-galacto-nononate cytidylyltransferase.
KEGG ortholog K21750
EC: 2.7.7.92

## References
  Wang L et al. Human symbiont Bacteroides thetaiotaomicron synthesizes 2-keto-3-deoxy-D-glycero-D- galacto-nononic acid (KDN). Chem Biol 15:893-7 (2008) doi:10.1016/j.chembiol.2008.08.005
